SNORD115-44 (Homo sapiens): relations recorded in Comparative Toxicogenomics Database

SNORD115-44 is affected by valproic acid [PMID 29154799].